Betulinic acid synthesis pathway
Cell-Free Production of Pentacyclic Triterpenoid Compound Betulinic Acid from Betulin by the Engineered Saccharomyces cerevisiae. Jianan Wu, et al. Molecules. 2017 Jul;22(7):1075. PMC6152010, F5

Betulinic acid synthesis pathway. HMG-CoA, hydroxy methylglutaryl coenzyme A; MVA, mevalonic acid; FPP, farnesyl pyrophosphate; SQS, squalene synthase; SQE, squalene epoxidase; LUS, lupeol synthase.
